coenzyme A(4-) (Homo sapiens): relations recorded in Recon X
These relations were computed from reaction records, so a cited paper may support only one of the underlying steps.

coenzyme A(4-) is produced from (15Z)-tetracosenoyl-CoA [PMID 15292367]; (3S)-3-hydroxy-3-methylglutaryl-CoA [PMID 2991281, 3745272, 3883347, 6833883, 10698924, 11108725 and 3 more]; (3Z,6Z)-dodecadienoyl-CoA [PMID 7923814, 9568246, 9920399, 10407780]; (4Z,7Z,10Z,13Z,16Z)-docosapentaenoyl-CoA [PMID 15292367]; (4Z,7Z,10Z,13Z,16Z,19Z)-docosahexaenoyl-CoA [PMID 1988962, 12897190, 15292367, 18538142]; (5Z,8Z,11Z,14Z,17Z)-icosapentaenoyl-CoA [PMID 8832760, 11138005, 12323085, 12323090, 14636670, 15189125 and 2 more]; (6Z,9Z,12Z,15Z)-octadecatetraenoyl-CoA [PMID 10899997, 10970790, 11138005, 12716664, 14636670, 15189125 and 1 more]; (6Z,9Z,12Z,15Z,18Z)-tetracosapentaenoyl-CoA [PMID 15292367]; (6Z,9Z,12Z,15Z,18Z,21Z)-tetracosahexaenoyl-CoA [PMID 15292367]; (7Z,10Z,13Z,16Z,19Z)-docosapentaenoyl-CoA [PMID 1834642, 10970790, 14636670, 15292367]; (9Z,12Z,15Z,18Z)-tetracosatetraenoyl-CoA [PMID 15292367]; (9Z,12Z,15Z,18Z,21Z)-Tetracosaheptaenoyl-CoA [PMID 15292367]; (E)-hexadec-2-enoyl-CoA(4-) [PMID 2760547, 7822296, 9242919, 12573444, 17170135, 17389595]; (R)-3-hydroxybutanoyl-CoA(4-) [PMID 17442642]; (R)-carnitine [PMID 44, 2005, 1735445, 1988962, 2355017, 3759988 and 47 more]; (S)-3-hydroxydecanoyl-CoA [PMID 44]; (S)-3-hydroxyisobutyryl-CoA [PMID 8824301]; (S)-3-hydroxylauroyl-CoA [PMID 44]; (S)-3-hydroxyoctadecanoyl-CoA [PMID 7977144]; (S)-3-hydroxypalmitoyl-CoA [PMID 44]; (S)-3-hydroxytetradecanoyl-CoA; (S)-methylmalonyl-CoA(5-) [PMID 3071714, 6885824]; 1,4-butanediammonium [PMID 12803540]; 1-alkyl-sn-glycero-3-phosphocholine; 1-alkyl-sn-glycerol 3-phosphate(2-).
coenzyme A(4-) is produced from 1-octadec-9-enoylglycero-3-phosphate; 2-methylbutanoyl-CoA(4-) [PMID 3707752]; 2-methylcrotonoyl-CoA(4-) [PMID 8930414, 14518824]; 3'-dephospho-CoA(2-) [PMID 11923312, 11994049, 13163064, 14514684, 15893380]; 3-hydroxy-2-methylpropanoyl-CoA(4-) [PMID 8188708, 11580916]; 3-hydroxyisovaleryl-CoA; 3-hydroxypropanoyl-CoA(4-) [PMID 8188708, 8824301, 10989434]; 3-methylbut-2-enoyl-CoA(4-) [PMID 657530, 11406611]; 6-(alpha-D-glucosaminyl)-1-phosphatidyl-1D-myo-inositol [PMID 14517336]; D-glucosamine 6-phosphate; L-alanine [PMID 12459178, 12594532]; L-asparagine [PMID 12459178, 12594532]; L-aspartate(1-) [PMID 11279290, 19807691, 24155240, 27045997]; L-cystathionine [PMID 7126172]; L-cysteine [PMID 7126172, 8898873]; L-glutamate(1-) [PMID 12459178, 15050968]; L-glutamine; L-methionine [PMID 12459178, 12594532]; L-serine; N(1)-acetylspermidinium(2+); N(1)-acetylsperminium(3+); N-acetylneuraminyl-(2->8)-N-acetylneuraminyl-(2->8)-N-acetylneuraminyl-(2->3)-beta-D-galactosyl-(1->4)-beta-D-glucosyl-(1<->1')-N-acylsphingosine; Oxaloacetate [PMID 426765, 4507604, 9933076, 16006620]; acetoacetyl-CoA(4-) [PMID 1358203, 7893153, 7913309, 11087424, 11108725, 11479731 and 1 more]; acetyl-CoA(4-) [PMID 34392, 676035, 1121274, 1127438, 1339386, 1358203 and 233 more].
coenzyme A(4-) is produced from adenosine 5'-monophosphate [PMID 438652, 1924964, 2009071, 2884217, 6173037, 6639941 and 14 more]; adipoyl-CoA [PMID 15007068, 15060085, 18538142, 20560540]; all-cis-icosa-8,11,14-trienoyl-CoA [PMID 10970790, 15292367]; alpha-Neu5NAc-(2->8)-alpha-Neu5NAc-(2->3)-beta-D-Gal-(1->4)-beta-D-Glc-(1<->1')-Cer; alpha-linolenoyl-CoA [PMID 9784915, 10479480, 15292367]; arachidonoyl-CoA(4-) [PMID 1735445, 1988962, 2355017, 2760547, 6361812, 7822296 and 20 more]; butyryl-CoA(4-) [PMID 2005, 4475632, 5810070, 11356164, 12133002, 18175080 and 1 more]; carnosine [PMID 1127438, 9916263, 11390029]; chenodeoxycholoyl-CoA [PMID 438652, 1121274, 3746130, 6173037, 6378901, 6884990 and 11 more]; cholesterol [PMID 2760547, 7822296, 8049197, 8407899, 9242919, 9756920 and 5 more]; choline [PMID 1339386, 10861222]; choloyl-CoA(4-) [PMID 438652, 2037576, 3741411, 6884990, 8034703, 10092594 and 12 more]; cis-dodec-3-enoyl-CoA(4-); decanoyl-CoA(4-) [PMID 1121274, 1679347, 3194209, 6378901, 8241273, 11756679 and 3 more]; deoxycholoyl-CoA(4-) [PMID 6639941, 10884298, 11980911]; diglyceride [PMID 11481335]; dihydrolipoamide [PMID 2699399, 8076640, 9620315, 9665099]; formyl-CoA(4-) [PMID 11341778, 11591435]; gamma-linolenoyl-CoA(4-) [PMID 2760547, 7775433, 7822296, 9242919, 10407780, 10970790 and 3 more]; glutaryl-CoA(5-) [PMID 16602100]; glycerone phosphate(2-) [PMID 8186247, 9459311, 9536089, 10215861, 10553003, 11237722]; glycine [PMID 657530, 2263504, 3707752, 3741411, 6884990, 7592562 and 10 more]; hexacosanoyl-CoA [PMID 15292367]; holo-[acyl-carrier protein] [PMID 11756679, 12882974, 15507492]; icosanoyl-CoA [PMID 9153233, 10092594, 10479480, 10578051, 15292367, 16103133 and 1 more].
coenzyme A(4-) is produced from isobutyryl-CoA(4-) [PMID 2699399, 3707752, 9469587, 9665099, 9819701, 10407780]; isovaleryl-CoA(4-) [PMID 3707752, 20591710, 20807522]; itaconyl-CoA(5-) [PMID 13783048]; lauroyl-CoA(4-) [PMID 1436039, 2669958, 3955080, 9498103, 11756679, 12828998 and 1 more]; leukotriene E4(1-) [PMID 9526099, 9755286, 9870464, 10833489]; lithocholate [PMID 11980911]; malonyl-CoA(5-) [PMID 1735445, 1834642, 1988962, 2355017, 2669958, 5411545 and 31 more]; mesaconyl-CoA [PMID 13783048]; myristoyl-CoA(4-) [PMID 2669958, 11756679, 12403251, 15507492, 15653102, 19137688]; octanoyl-CoA(4-) [PMID 1121274, 1679347, 1735445, 1988962, 2355017, 2669958 and 9 more]; palmitoleoyl-CoA(4-) [PMID 1735445, 1988962, 2355017, 6361812, 7892212, 8584017 and 3 more]; palmitoyl-CoA(4-) [PMID 1634876, 1735445, 1988962, 2355017, 2661017, 2669958 and 69 more]; phenylacetyl-CoA(4-) [PMID 931988]; phytanoyl-CoA(4-) [PMID 10944470]; pristanoyl-CoA [PMID 10944470]; propionyl-CoA(4-) [PMID 283398, 426765, 676035, 1121274, 1924964, 2009071 and 24 more]; retinol [PMID 1503811]; serotonin(1+) [PMID 8661026]; sn-glycerol 3-phosphate(2-) [PMID 12573444, 17170135, 17389595, 18238778, 18718904, 19336658]; spermidine(3+) [PMID 1985966, 8360194, 10978316]; spermine(4+) [PMID 1985966, 10978316, 15784477]; sphinganine(1+); stearoyl-CoA(4-) [PMID 1988962, 2760547, 7822296, 9153233, 9242919, 10092594 and 7 more]; succinyl-CoA(5-) [PMID 1939222, 2263504, 7592562, 8076640, 9620315, 9765290 and 12 more]; taurine [PMID 3741411, 6884990, 10884298, 11980911, 12239217, 12543708 and 1 more].
coenzyme A(4-) is produced from tetracosanoyl-CoA [PMID 9153233, 10092594, 10578051, 15292367, 16103133, 16940157]; trans-2-octadecenoyl-CoA [PMID 15292367]; trans-dodec-2-enoyl-CoA(4-) [PMID 18678604]; trans-oct-2-enoyl-CoA.
coenzyme A(4-) is used to produce (15Z)-tetracosenoyl-CoA [PMID 15292367]; (25R)-3alpha,7alpha,12alpha-trihydroxy-5beta-cholestan-26-oyl-CoA(4-); (3S)-3-hydroxy-3-methylglutaryl-CoA [PMID 3745272, 3883347, 10698924, 11108725, 12454262]; (3Z,6Z)-dodecadienoyl-CoA [PMID 7923814, 9568246, 9920399, 10407780, 20195903, 20490924 and 1 more]; (4Z,7Z,10Z,13Z,16Z)-docosapentaenoyl-CoA [PMID 15292367]; (4Z,7Z,10Z,13Z,16Z,19Z)-docosahexaenoyl-CoA [PMID 1528846, 1988962, 8656081, 11274214, 11734571, 15292367]; (5Z,8Z,11Z,14Z,17Z)-icosapentaenoyl-CoA [PMID 2565344, 3035565, 15292367]; (6Z,9Z,12Z,15Z)-octadecatetraenoyl-CoA [PMID 15292367]; (6Z,9Z,12Z,15Z,18Z)-tetracosapentaenoyl-CoA [PMID 15292367]; (6Z,9Z,12Z,15Z,18Z,21Z)-tetracosahexaenoyl-CoA [PMID 15292367]; (7Z,10Z,13Z,16Z,19Z)-docosapentaenoyl-CoA [PMID 15292367]; (9Z,12Z,15Z,18Z)-tetracosatetraenoyl-CoA [PMID 15292367]; (9Z,12Z,15Z,18Z,21Z)-Tetracosaheptaenoyl-CoA [PMID 15292367]; (E)-hexadec-2-enoyl-CoA(4-) [PMID 8584017]; (R)-3-hydroxybutanoyl-CoA(4-) [PMID 17442642]; (R)-carnitine [PMID 44, 2005, 1528846, 1735445, 1988962, 2355017 and 48 more]; (R)-methylmalonyl-CoA(5-) [PMID 1527093]; (S)-3-hydroxydecanoyl-CoA [PMID 44]; (S)-3-hydroxylauroyl-CoA [PMID 44]; (S)-3-hydroxyoctadecanoyl-CoA [PMID 7977144]; (S)-3-hydroxypalmitoyl-CoA [PMID 44]; (S)-3-hydroxytetradecanoyl-CoA; (S)-methylmalonyl-CoA(5-) [PMID 3071714, 6885824]; 1-alkyl-sn-glycerol 3-phosphate(2-); 2-methylbutanoyl-CoA(4-) [PMID 1429740, 1943690, 2914958, 3707752].
coenzyme A(4-) is used to produce 2-methylcrotonoyl-CoA(4-) [PMID 8930414, 14518824]; 3'-dephospho-CoA(2-) [PMID 11923312, 11994049]; 3-hydroxyisovaleryl-CoA; 3-methylbut-2-enoyl-CoA(4-) [PMID 657530, 11406611]; 3alpha,7alpha-dihydroxy-5beta-cholestan-26-oyl-CoA [PMID 10479480, 10749848, 11980911]; 4-coumaroyl-CoA(4-) [PMID 11583838, 12232327]; ATP(4-) [PMID 11980911]; L-alanine [PMID 12459178, 12594532]; L-asparagine [PMID 12459178, 12594532]; L-cystathionine [PMID 7126172]; L-cysteine [PMID 7126172, 8898873]; L-methionine [PMID 12459178, 12594532]; N(1)-acetylspermidinium(2+); N(1)-acetylsperminium(3+); Oxaloacetate [PMID 2295639]; Pseudoecgonyl-CoA [PMID 8572717]; acetoacetyl-CoA(4-) [PMID 1358203, 4073493, 7061490, 7893153, 11087424, 11108725 and 3 more]; acetyl-CoA(4-) [PMID 238571, 676035, 1121274, 1127438, 1358203, 1371749 and 117 more]; adenosine 3',5'-bismonophosphate(4-) [PMID 4561013, 11286508, 12757929, 12815048, 26322826, 31004344]; adenosine 5'-monophosphate [PMID 238571, 438652, 1503811, 1531127, 1924964, 2009071 and 32 more]; adipoyl-CoA [PMID 9827430, 15060085, 20560540]; all-cis-icosa-8,11,14-trienoyl-CoA [PMID 15292367]; alpha-linolenoyl-CoA [PMID 7061494, 9784915, 10479480, 15292367]; arachidonoyl-CoA(4-) [PMID 1528846, 1735445, 1988962, 2355017, 6151837, 6361812 and 9 more]; butyryl-CoA(4-) [PMID 2005, 1121274, 1550553, 1679347, 1735445, 1979337 and 16 more].
coenzyme A(4-) is used to produce carnosine [PMID 1127438, 9916263, 11390029]; chenodeoxycholoyl-CoA [PMID 438652, 1121274, 3746130, 6173037, 6378901, 6884990 and 11 more]; choline [PMID 10861222]; choloyl-CoA(4-) [PMID 438652, 1703300, 3741411, 6884990, 10706581, 10749848 and 9 more]; cis-dodec-3-enoyl-CoA(4-) [PMID 10709653, 11296696, 11330072, 16766224]; decanoyl-CoA(4-) [PMID 1121274, 1679347, 3194209, 6378901, 8241273, 10709653 and 8 more]; deoxycholoyl-CoA(4-) [PMID 6639941, 10884298, 11980911]; dihydrolipoamide [PMID 1429740, 1943690, 2699399, 7963542, 8076640, 9620315 and 4 more]; gamma-linolenoyl-CoA(4-) [PMID 7775433, 8584017, 10407780, 15292367]; glutaryl-CoA(5-) [PMID 2188967, 9620315, 9727038, 11752427, 15946682, 16602100]; glycine [PMID 657530, 3707752, 3741411, 6884990, 7592562, 10079066 and 9 more]; hexacosanoyl-CoA [PMID 15292367]; hexanoyl-CoA [PMID 1121274, 1679347, 3194209, 6378901, 8241273]; holo-[acyl-carrier protein] [PMID 4561013, 11756679, 12815048, 12882974, 15507492]; hydrogen peroxide [PMID 1679347, 3821403, 7487879, 7876265, 8188243, 9469587 and 16 more]; icosanoyl-CoA [PMID 9153233, 10092594, 10578051, 11124748, 15292367, 16103133 and 1 more]; isobutyryl-CoA(4-) [PMID 1429740, 1943690, 2188967, 2699399, 2914958, 3707752 and 10 more]; isovaleryl-CoA(4-) [PMID 1429740, 1943690, 2188967, 2914958, 3707752, 7918575 and 5 more]; itaconyl-CoA(5-) [PMID 13783048]; lauroyl-CoA(4-) [PMID 1121274, 1550553, 1679347, 3194209, 3955080, 6378901 and 6 more]; leukotriene E4(1-) [PMID 9526099, 9755286, 9870464, 10833489]; lithocholate [PMID 11980911]; malonyl-CoA(5-) [PMID 1735445, 1988962, 2355017, 6361812, 7892212, 11756679 and 4 more]; mesaconyl-CoA [PMID 13783048]; myristoyl-CoA(4-) [PMID 1121274, 1679347, 3194209, 6378901, 7876265, 8241273 and 7 more].
coenzyme A(4-) is used to produce nonanoyl-CoA; octanoyl-CoA(4-) [PMID 1121274, 1679347, 1735445, 1988962, 2355017, 3194209 and 10 more]; palmitoleoyl-CoA(4-) [PMID 1735445, 1988962, 2355017, 6361812, 7892212, 8584017 and 2 more]; palmitoyl-CoA(4-) [PMID 1528846, 1531127, 1679347, 1735445, 1988962, 2355017 and 10 more]; pentanoyl-CoA; phenylacetyl-CoA(4-) [PMID 10434065, 11470804, 12616642]; phytanoyl-CoA(4-) [PMID 11591435]; pristanoyl-CoA [PMID 10198260, 11591435]; propionyl-CoA(4-) [PMID 283398, 676035, 1121274, 1527093, 1679347, 1703300 and 33 more]; spermidine(3+) [PMID 10978316]; spermine(4+) [PMID 10978316]; stearoyl-CoA(4-) [PMID 1528846, 1988962, 8584017, 9153233, 10092594, 10578051 and 2 more]; succinyl-CoA(5-) [PMID 1542694, 7592562, 8076640, 9620315, 9765291, 9827430 and 4 more]; taurine [PMID 3741411, 6884990, 10884298, 11980911, 12239217, 12543708 and 1 more]; tetracosanoyl-CoA [PMID 1679347, 9153233, 10092594, 10578051, 15292367, 16103133 and 1 more]; trans-2-octadecenoyl-CoA [PMID 15292367]; trans-dodec-2-enoyl-CoA(4-) [PMID 18678604]; trans-oct-2-enoyl-CoA.
coenzyme A(4-) reacts with (13E)-16-carboxy-Delta(13)-17,18,19,20-tetranor-leukotriene E4 [PMID 11673457]; (15Z)-tetracosenoate [PMID 15292367]; (15Z)-tetracosenoyl-CoA [PMID 20626744]; (2-trans,6-cis)-dodeca-2,6-dienoyl-CoA [PMID 20195903, 20490924, 20558530]; (2E)-hexadecenoylcarnitine; (3S)-3-hydroxy-3-methylglutaryl-CoA [PMID 1358203, 7893153, 11087424, 11108725]; (4Z,7Z,10Z,13Z,16Z)-docosapentaenoyl-CoA; (4Z,7Z,10Z,13Z,16Z,19Z)-docosahexaenoyl-CoA [PMID 2565344, 3035565]; (5Z,8Z,11Z,14Z,17Z)-icosapentaenoyl-CoA; (6Z,9Z,12Z,15Z)-octadecatetraenoyl-CoA [PMID 20195903, 20490924, 20558530]; (6Z,9Z,12Z,15Z,18Z)-tetracosapentaenoyl-CoA; (6Z,9Z,12Z,15Z,18Z,21Z)-tetracosahexaenoyl-CoA; (7Z,10Z,13Z,16Z,19Z)-docosapentaenoic acid [PMID 15292367]; (9E)-octadec-9-enoylcarnitine; (9Z,12Z,15Z,18Z)-tetracosatetraenoyl-CoA; (9Z,12Z,15Z,18Z,21Z)-Tetracosaheptaenoyl-CoA; (E)-hexadec-2-enoyl-CoA(4-); (R)-mevalonate [PMID 3745272, 3883347, 10698924, 11108725, 12454262]; 1-alkyl-2-acetyl-sn-glycerol 3-phosphate(2-); 18-carboxy-19,20-dinor-leukotriene E4 [PMID 11673457]; 2-Methylglutaconic acid [PMID 7059658]; 2-amino-3-oxoadipic acid [PMID 7592562]; 2-methyl-3-oxopropanoate [PMID 1527093, 10947204]; 2-methylacetoacetyl-CoA(4-) [PMID 676035]; 2-oxoadipate(2-) [PMID 2188967, 9727038, 11752427, 15946682].
coenzyme A(4-) reacts with 2-oxobutanoate [PMID 283398, 2649080, 3718468, 9381974]; 2-oxoglutarate(2-) [PMID 1542694]; 20-carboxyleukotriene E4 [PMID 9784915]; 3-hydroxydecanoylcarnitine [PMID 44]; 3-hydroxydodecanoylcarnitine [PMID 44]; 3-hydroxyhexadecanoylcarnitine [PMID 44]; 3-methyl-2-oxobutanoate [PMID 1429740, 2188967, 2914958, 7918575, 10745006, 11839747 and 1 more]; 3-methyl-2-oxovalerate [PMID 1429740, 2188967, 2914958, 7918575, 10745006, 11839747 and 1 more]; 3-oxodecanoyl-CoA [PMID 1121274, 1550553, 1679347, 3194209, 6378901, 8241273]; 3-oxohexacosanoyl-CoA [PMID 1679347]; 3-oxohexanoyl-CoA [PMID 1121274, 1550553, 1679347, 1735445, 1979337, 2048733 and 4 more]; 3-oxolauroyl-CoA [PMID 1121274, 1550553, 1679347, 3194209, 6378901, 8241273]; 3-oxooctadecanoyl-CoA [PMID 1679347]; 3-oxooctanoyl-CoA [PMID 1121274, 1550553, 1679347, 3194209, 6378901, 8241273]; 3-oxooleoyl-CoA; 3-oxopalmitoyl-CoA(4-) [PMID 1121274, 1679347, 3194209, 6378901, 8241273, 10706581]; 3-oxopropanoate [PMID 1527093, 6418146, 10947204]; 3-oxotetradecanoyl-CoA [PMID 1121274, 1550553, 1679347, 3194209, 6378901, 8241273]; 3alpha,7alpha,12alpha-trihydroxy-24-oxo-5beta-cholestan-26-oyl-CoA(4-); 3alpha,7alpha,12alpha-trihydroxy-5beta-cholestan-26-oic acid [PMID 10479480, 10749848, 11980911]; 3alpha,7alpha-dihydroxy-5beta-cholest-24-enoyl-CoA [PMID 1703300]; 3alpha,7alpha-dihydroxy-5beta-cholestan-26-oic acid [PMID 10479480, 10749848, 11980911]; 3alpha,7alpha-dihydroxy-5beta-cholestan-26-oyl-CoA [PMID 1121274, 3746130, 6378901, 10706581, 12543708]; 4-coumaroyl-CoA(4-) [PMID 11583838, 12232327]; 4-methyl-2-oxopentanoate [PMID 1429740, 2188967, 2914958, 7918575, 10745006, 11839747 and 1 more].
coenzyme A(4-) reacts with 5'-acetylphosphoadenosine [PMID 238571, 2901103, 10843999, 14086739]; Acetylcarnosine [PMID 1127438, 9916263, 11390029]; Alpha-Linolenyl carnitine; Cervonyl carnitine [PMID 1528846, 1988962, 11274214]; Diphosphate [PMID 11980911]; FAD [PMID 2565344, 3035565, 9469587, 9714723, 11591435, 20195903 and 1 more]; Hexacosanoyl Carnitine; L-2-amino-3-oxobutanoic acid [PMID 10712613]; N(1),N(12)-diacetylsperminium(2+); N(1)-acetylspermidinium(2+) [PMID 10978316]; N(1)-acetylsperminium(3+) [PMID 10978316]; N(8)-acetylspermidinium(2+); N-(2-methylbutanoyl)glycine [PMID 3707752]; N-acetyl-L-alanine [PMID 12459178, 12594532]; N-acetyl-L-cysteine [PMID 7126172, 8898873]; N-acetyl-L-methionine [PMID 12459178, 12594532]; N-arachidonoylglycinate [PMID 10079066, 10903396]; N-isobutyrylglycine [PMID 3707752]; N-isovalerylglycine [PMID 3707752]; Nervonyl carnitine; O-acetyl-L-carnitine [PMID 3759988, 7829107, 11257506]; O-butanoylcarnitine [PMID 2005, 4475632, 5810070, 11356164, 12133002, 18175080 and 1 more]; O-heptadecanoylcarnitine [PMID 1528846, 1988962, 11274214]; O-octanoyl-L-carnitine [PMID 1735445, 1988962, 2355017, 6361812, 7892212, 20413428 and 1 more]; O-palmitoyl-L-carnitine [PMID 1528846, 1735445, 1988962, 2355017, 6361812, 7711730 and 1 more].
coenzyme A(4-) reacts with O-propanoylcarnitine [PMID 4475632, 5810070, 12133002]; Omega-Carboxy-trinor-leukotriene B4 [PMID 11673457]; Pseudoecgonine [PMID 8572717]; S(6)-acetyldihydrolipoamide [PMID 12108679, 14741190]; S(8)-(2-methylbutanoyl)dihydrolipoamide [PMID 1943690]; S(8)-(2-methylpropanoyl)dihydrolipoamide [PMID 1429740, 1943690, 2699399, 7963542, 9665099, 10966480]; S(8)-(3-methylbutanoyl)dihydrolipoamide [PMID 1943690]; S(8)-glutaryldihydrolipoamide [PMID 9620315]; S(8)-succinyldihydrolipoamide [PMID 8076640, 9620315]; Stearidonyl carnitine; Tetracosahexaenoic acid, n-3 [PMID 15292367]; Timnodonyl carnitine; acetate [PMID 4326157, 10843999, 11150295, 12623130, 16788062, 17762044]; acetoacetate [PMID 4073493, 7061490, 12623130, 20102333, 23396451]; acetoacetyl-CoA(4-) [PMID 3709573]; acetylcholine [PMID 10861222]; adenosine 5'-monophosphate [PMID 11980911]; adipic acid; adipoyl-CoA [PMID 9827430, 15060085]; all-cis-docosa-7,10,13,16-tetraenoic acid [PMID 15292367]; all-cis-icosa-8,11,14-trienoic acid [PMID 15292367]; all-cis-icosa-8,11,14-trienoyl-CoA; all-cis-octadeca-6,9,12,15-tetraenoic acid [PMID 8584017, 15292367]; all-trans-retinoate [PMID 1503811]; alpha-linolenate [PMID 8584017, 9784915, 10479480, 15292367].
coenzyme A(4-) reacts with alpha-linolenoyl-CoA [PMID 20195903, 20490924]; apo-[acyl-carrier protein] [PMID 4561013, 12815048]; arachidonate [PMID 6151837, 8584017, 10092594, 11889465, 12525535, 15292367 and 1 more]; arachidonoyl-CoA(4-) [PMID 2565344, 3035565]; behenate [PMID 9153233, 10092594, 10578051, 16103133, 16868315, 16940157 and 1 more]; butyrate [PMID 3297476, 11470804]; butyryl-CoA(4-) [PMID 20195903, 20490924]; carbon dioxide [PMID 1703300]; carboxyacetyl-[acyl-carrier protein] [PMID 11756679, 12882974, 15507492]; cerotate [PMID 15292367]; chenodeoxycholate [PMID 438652, 6173037, 10749848, 10817395, 10884298, 10944470 and 4 more]; cholate [PMID 438652, 10749848, 10817395, 10884298, 10944470, 11454857 and 2 more]; citrate(3-) [PMID 2295639]; decanoyl-CoA(4-) [PMID 11411544, 20195903, 20490924]; deoxycholate [PMID 6639941]; dihomo-gamma-linolenyl carnitine; docosahexaenoic acid [PMID 15292367]; dodecanedioic acid; elaidate [PMID 15292367]; gamma-Linolenyl carnitine; gamma-linolenate [PMID 8584017, 15292367]; gamma-linolenoyl-CoA(4-) [PMID 20195903, 20490924]; glycochenodeoxycholate [PMID 6884990, 12810727]; glycocholate [PMID 3741411, 6884990, 10884298, 12239217, 12543708, 15026425]; glycolithocholate [PMID 11980911].
coenzyme A(4-) reacts with hexacosanoyl-CoA; hexadecanoic acid [PMID 1531127, 8584017, 10548543, 17379924, 17681178, 28193492]; icosanoate [PMID 9153233, 10092594, 10578051, 15292367, 16103133, 16940157]; icosanoyl-CoA; icosatetraenoic acid [PMID 15292367]; itaconate(2-) [PMID 13783048]; lauroyl-CoA(4-) [PMID 11411544, 20195903, 20490924]; linoleate [PMID 8584017, 9784915, 10479480, 10675551, 11707336, 15292367]; margarate [PMID 15292367]; mesaconate(2-) [PMID 13783048]; methylmalonic acid [PMID 3071714, 6885824]; myristoyl-CoA(4-) [PMID 2565344, 11411544, 20195903, 20490924]; nonanoyl-CoA; octadecanoate [PMID 9153233, 10092594, 10578051, 16103133, 16940157]; octanoate; octanoyl-CoA(4-) [PMID 2565344, 3035565, 11411544, 20195903, 20490924]; oleic acid [PMID 8584017]; palmitoleate [PMID 8584017, 9784915, 10479480]; palmitoyl-CoA(4-) [PMID 2565344, 3035565, 7876265, 11411544, 20195903, 20490924]; pentadecanoate [PMID 15292367]; pentanoyl-CoA; phenylacetate; phytanate [PMID 11591435]; pristanic acid [PMID 10198260, 11591435]; pristanoyl-CoA [PMID 1679347, 7487879, 8188243, 11591435, 12814641, 15599942].
coenzyme A(4-) reacts with propanoyl-AMP [PMID 1924964, 2009071, 2884217, 7341659, 10843999]; propionate [PMID 10843999, 11013297, 11150295, 12623130]; pyruvate [PMID 12372595, 16436377]; sebacic acid; stearoyl-CoA(4-) [PMID 2565344, 3035565]; stearoylcarnitine [PMID 1528846, 1988962]; suberic acid; succinate(2-) [PMID 9765291]; taurochenodeoxycholate [PMID 11980911]; taurocholate [PMID 3741411, 6884990, 10884298, 12239217, 12543708, 15026425]; taurodeoxycholate [PMID 10884298, 11980911]; taurolithocholate [PMID 11980911]; tetracosanoate [PMID 9153233, 10092594, 10578051, 15292367, 16103133, 16940157]; tetracosanoyl-CoA; tetracosatetraenoic acid n-6 [PMID 15292367]; tetracosatetraenoyl carnitine; tetradecanoate; trans-2-octadecenoyl-CoA; trans-4-coumarate [PMID 11583838, 12232327]; trans-dec-2-enoyl-CoA [PMID 20558530]; trans-dec-2-enoyl-CoA(4-) [PMID 20195903, 20490924]; trans-dodec-2-enoyl-CoA(4-) [PMID 10709653, 11296696, 11330072, 16766224]; trans-hex-2-enoyl-CoA [PMID 20064629, 20195903, 20490924]; trans-vaccenate(1-) [PMID 15292367]; volemitol [PMID 15060085].